Immunological parameters as a new lead in the diagnosis of ovarian cancer
Immunological parameters as a new lead in the diagnosis of ovarian cancer. T. Baert, et al. Facts Views Vis Obgyn. 2015;7(1):67-72. PMC4402445, F3

. Macrophages in the tumor microenvironment. M1 macrophages are immunostimulatory cells that produce high amounts of nitric oxide (NO) and reactive oxygen intermediates to effectively destroy tumor cells. Through the L-arginine pathway M2 macrophages will inhibit the NO production of M2 macrophages and produce an anti-inflammatory response.[ HYPERLINK /l “Sic08” 1 Teff: effector T cell; NK cell: natural killer cell; TGF-β: transforming growth factor-β; APC: antigen presenting cell; MHC: major histocompatibility complex; CD: cluster of differentiation; IDO: Indoleamine 2,3-dioxygenase; MDSC: myeloid derived suppressor cell; VEGF: vascular endothelial growth factor.
